Circadian rhythm in intervertebral disc degeneration: an autophagy connection
The circadian rhythm in intervertebral disc degeneration: an autophagy connection. Tai-Wei Zhang, et al. Exp Mol Med. 2020 Jan;52(1):31-40. PMC7000407, F2

Compression, high glucose levels, serum deprivation, and glucose limitation are common stimuli that activate autophagy in IVDs through different pathways and play various roles in IDD. In contrast, hypoxia inhibits autophagy through the classic autophagy pathway in NPCs. ROS are factors involved in high glucose-, serum deprivation- and hypoxia-dependent autophagy regulation that downregulate mTOR signaling.

Automatic matches of the figure's words to Homo sapiens gene names (unchecked): MTOR, ULK1, TSC2, EIF2A, ATG12, ATF4, ATG5, ATG7, ATG3
